YPR137C-A (SGD:S000007359)
GO-CAM causal activity model. Organism: Saccharomyces cerevisiae S288C.

Annotated activities:
- YPR137C-A has RNA binding [sequence similarity: PMID 9582191]
- YPR137C-A acts in retrotransposition [sequence similarity: PMID 9582191]
Other statements:
- YPR137C-A (located in retrotransposon nucleocapsid) [sequence similarity: PMID 9582191]